Ptprz1: innate immunity interactions
Curated in InnateDB. Organism: Mus musculus.

- Sox2 physically associates with Ptprz1 gene (physical association; Ptprz1 DNA). chromatin immunoprecipitation assay, squamous epithelial cell, squamous cell carcinoma cell, PMID 24909994